UDP-N-acetylglucosamine enolpyruvoyl transferase (UDP-N-acetylglucosamine 1-carboxyvinyltransferase, murA, UniProt P0A749)

Organism: Escherichia coli K-12
EC: 2.5.1.7

Reactions catalysed
Uridine diphosphate-N-acetylglucosamine + Phosphoenolpyruvic acid => Phosphate + UDP-N-acetyl-α-D-glucosamine-enolpyruvate

Function
Involved in transferase activity, transferring alkyl or aryl (other than methyl) groups. Cell wall formation. Adds enolpyruvyl to UDP-N- acetylglucosamine. Target for the antibiotic phosphomycin.